Reaction: H(+) (MNXM1) [side 1] + ADP (MNXM40333) [side 1] + glutathione (MNXM490899) [side 2] + phosphate (MNXM9) [side 1] = ATP (MNXM3) [side 1] + glutathione (MNXM490899) [side 1] + H2O (WATER) [side 1]
Mass and charge balanced. Transport between compartments.

The same reaction in each source database:
- BiGG: ADP C10H12N5O10P2 [cytosol] + H+ [cytosol] + Phosphate [cytosol] + Reduced glutathione [periplasm] = ATP C10H12N5O13P3 [cytosol] + Reduced glutathione [cytosol] + H2O H2O [cytosol]
- BiGG: ADP C10H12N5O10P2 [cytosol] + H+ [cytosol] + Phosphate [cytosol] + Reduced glutathione [mitochondrion] = ATP C10H12N5O13P3 [cytosol] + Reduced glutathione [cytosol] + H2O H2O [cytosol]
- BiGG: ADP C10H12N5O10P2 [cytosol] + H+ [cytosol] + Phosphate [cytosol] + Reduced glutathione [extracellular] = ATP C10H12N5O13P3 [cytosol] + Reduced glutathione [cytosol] + H2O H2O [cytosol]
- MetaCyc: glutathione [inside] + ATP [inside] + H2O [inside] => glutathione [outside] + ADP [inside] + phosphate [inside] + H+ [inside]
- ModelSEED: H2O [inside] + ATP [inside] + GSH [inside] = ADP [inside] + Phosphate [inside] + GSH [outside] + H+ [inside]
- VMH: Water [cytosol] + ATP [cytosol] + Reduced glutathione [cytosol] => h [cytosol] + ADP [cytosol] + hydrogenphosphate [cytosol] + Reduced glutathione [mitochondrion]
- VMH: Water [cytosol] + ATP [cytosol] + Reduced glutathione [cytosol] => h [cytosol] + ADP [cytosol] + hydrogenphosphate [cytosol] + Reduced glutathione [extracellular]

Names: Glutathione export via ABC system (cytoplasm to periplasm); Glutathione transport into mitochondria; ATP-binding Cassette (ABC); RXN0-21.cp; Glutathione export via ABC system; glutathione export via ABC system; GTHRDabc
EC numbers: 3.6.3.M9; 3.A.1.208.15
Source identifiers: BiGG GTHRDabc2pp, BiGG GTHRDt, BiGG r1530, MetaCyc RXN0-21, ModelSEED rxn08675, ModelSEED rxn13712, VMH GTHRDt, VMH r1530
MetaNetX MNXR100447
